Caption: Sex differences in the signal transduction pathways of endothelial nitric oxide (NO) synthase (eNOS) activation in endothelial cells by estradiol and testosterone and the subsequent vascular response. Estradiol is generally thought to increase NO availability through genomic and nongenonimc pathways in both men and women, resulting in vasodilation. Testosterone has similar effects in men. Testosterone works through a separate pathway in women, resulting in reduced NO availability and impaired vasodilation. The dashed line indicates effects that are uncertain. ER, estrogen receptor; AR, androgen receptor; PI3K, phosphatidylinositol 3-kinase; GPER, G protein-coupled estrogen receptor 1.
Paper: Sex differences in endothelial function important to vascular health and overall cardiovascular disease risk across the lifespan. Anna E. Stanhewicz, et al. Am J Physiol Heart Circ Physiol. 2018 Dec 1;315(6):H1569-H1588. PMC6734083, F1
Pathway figure: Estradiol and testosterone and the subsequent vascular response
